Regulon: NF-YB2 regulon (part 1 of 4)
Species: Arabidopsis thaliana
Database: PlantRegMap
Regulator gene: AT5G47640, nuclear factor Y, subunit B2

Targets (1914):
- AT1G01150, Homeodomain-like protein with RING/FYVE/PHD-type zinc finger domain-containing protein: ChIP-seq (seedling)
- AT1G01225, NC domain-containing protein-like protein: ChIP-seq (seedling)
- CNX3 (AT1G01290), cofactor of nitrate reductase and xanthine dehydrogenase 3: ChIP-seq (seedling)
- CNGC10 (AT1G01340), cyclic nucleotide gated channel 10: ChIP-seq (seedling)
- AT1G01400, uncharacterized protein: ChIP-seq (seedling)
- AN (AT1G01510), NAD(P)-binding Rossmann-fold superfamily protein: ChIP-seq (seedling)
- AT1G01670, RING/U-box superfamily protein: ChIP-seq (seedling)
- AT1G01730, uncharacterized protein: ChIP-seq (seedling)
- KEA1 (AT1G01790), K+ efflux antiporter 1: ChIP-seq (seedling)
- AT1G01810, uncharacterized protein: ChIP-seq (seedling)
- AT1G01910, P-loop containing nucleoside triphosphate hydrolases superfamily protein: ChIP-seq (seedling)
- AT1G02060, Tetratricopeptide repeat (TPR)-like superfamily protein: ChIP-seq (seedling)
- VAD1 (AT1G02120), GRAM domain family protein: ChIP-seq (seedling)
- ALG12 (AT1G02145), homolog of asparagine-linked glycosylation 12: ChIP-seq (seedling)
- GPAT2 (AT1G02390), glycerol-3-phosphate acyltransferase 2: ChIP-seq (seedling)
- MEA (AT1G02580), SET domain-containing protein: ChIP-seq (seedling)
- IMPA-6 (AT1G02690), importin alpha isoform 6: ChIP-seq (seedling)
- AT1G02830, Ribosomal L22e protein family: ChIP-seq (seedling)
- BGLU11 (AT1G02850), beta glucosidase 11: ChIP-seq (seedling)
- AT1G02990, uncharacterized protein: ChIP-seq (seedling)
- AT1G03180, non-structural protein: ChIP-seq (seedling)
- AT1G03240, uncharacterized protein: ChIP-seq (seedling)
- AT1G03270, CBS domain protein with a domain protein (DUF21): ChIP-seq (seedling)
- ATDUF1 (AT1G03300), agenet domain protein (DOMAIN OF UNKNOWN FUNCTION 724 1): ChIP-seq (seedling)
- DBE1 (AT1G03310), debranching enzyme 1: ChIP-seq (seedling)
- AT1G03340, uncharacterized protein: ChIP-seq (seedling)
- RRP4 (AT1G03360), ribosomal RNA processing 4: ChIP-seq (seedling)
- BSU1 (AT1G03445), Serine/threonine protein phosphatase family protein: ChIP-seq (seedling)
- LIN2 (AT1G03475), Coproporphyrinogen III oxidase: ChIP-seq (seedling)
- AT1G03510, Tetratricopeptide repeat (TPR)-like superfamily protein: ChIP-seq (seedling)
- NAF1 (AT1G03530), nuclear assembly factor 1: ChIP-seq (seedling)
- AT1G03540, Pentatricopeptide repeat (PPR-like) superfamily protein: ChIP-seq (seedling)
- AT1G03746, ncRNA: ChIP-seq (seedling)
- SWI2 (AT1G03750), switch 2: ChIP-seq (seedling)
- AT1G03830, guanylate-binding family protein: ChIP-seq (seedling)
- AT1G03940, HXXXD-type acyl-transferase family protein: ChIP-seq (seedling)
- PCS2 (AT1G03980), phytochelatin synthase 2: ChIP-seq (seedling)
- AT1G04350, 2-oxoglutarate (2OG) and Fe(II)-dependent oxygenase superfamily protein: ChIP-seq (seedling)
- AT1G04420, NAD(P)-linked oxidoreductase superfamily protein: ChIP-seq (seedling)
- AT1G04425, ncRNA: ChIP-seq (seedling)
- AT1G04480, Ribosomal protein L14p/L23e family protein: ChIP-seq (seedling)
- EMB1687 (AT1G04635), ribonuclease P family protein / Rpp14 family protein: ChIP-seq (seedling)
- AT1G04810, 26S proteasome regulatory complex, non-ATPase subcomplex, Rpn2/Psmd1 subunit: ChIP-seq (seedling)
- SPS3F (AT1G04920), sucrose phosphate synthase 3F: ChIP-seq (seedling)
- AT1G04930, hydroxyproline-rich glycoprotein family protein: ChIP-seq (seedling)
- PFA-DSP1 (AT1G05000), Phosphotyrosine protein phosphatases superfamily protein: ChIP-seq (seedling)
- CLE20 (AT1G05065), CLAVATA3/ESR-RELATED 20: ChIP-seq (seedling)
- AT1G05080, F-box/RNI-like/FBD-like domains-containing protein: ChIP-seq (seedling)
- AT1G05120, Helicase protein with RING/U-box domain-containing protein: ChIP-seq (seedling)
- AT1G05400, uncharacterized protein: ChIP-seq (seedling)
- OFP12 (AT1G05420), ovate family protein 12: ChIP-seq (seedling)
- AT1G05440, C-8 sterol isomerase: ChIP-seq (seedling)
- SPPL5 (AT1G05820), SIGNAL PEPTIDE PEPTIDASE-LIKE 5: ChIP-seq (seedling)
- AT1G05835, PHD finger protein: ChIP-seq (seedling)
- CAT9 (AT1G05940), cationic amino acid transporter 9: ChIP-seq (seedling)
- AT1G06135, uncharacterized protein: ChIP-seq (seedling)
- ORA59 (AT1G06160), octadecanoid-responsive AP2/ERF 59: ChIP-seq (seedling)
- AT1G06200, Peptidase S24/S26A/S26B/S26C family protein: ChIP-seq (seedling)
- ACX3 (AT1G06290), acyl-CoA oxidase 3: ChIP-seq (seedling)
- ACX6 (AT1G06310), acyl-CoA oxidase 6: ChIP-seq (seedling)
- AT1G06450, Polynucleotidyl transferase, ribonuclease H-like superfamily protein: ChIP-seq (seedling)
- AT1G06650, 2-oxoglutarate (2OG) and Fe(II)-dependent oxygenase superfamily protein: ChIP-seq (seedling)
- JASON (AT1G06660), aspartyl/glutamyl-tRNA(Asn/Gln) amidotransferase subunit: ChIP-seq (seedling)
- TRFL7 (AT1G06910), TRF-like 7: ChIP-seq (seedling)
- TIC110 (AT1G06950), translocon at the inner envelope membrane of chloroplasts 110: ChIP-seq (seedling)
- AT1G06990, GDSL-like Lipase/Acylhydrolase superfamily protein: ChIP-seq (seedling)
- AT1G07050, CCT motif family protein: ChIP-seq (seedling)
- MIR847 (AT1G07051), ncRNA: ChIP-seq (seedling)
- DFO (AT1G07060), uncharacterized protein: ChIP-seq (seedling)
- AT1G07119, ncRNA: ChIP-seq (seedling)
- AT1G07128, ncRNA: ChIP-seq (seedling)
- PCNA1 (AT1G07370), proliferating cellular nuclear antigen 1: ChIP-seq (seedling)
- AT1G07560, Leucine-rich repeat protein kinase family protein: ChIP-seq (seedling)
- OBP2 (AT1G07640), Dof-type zinc finger DNA-binding family protein: ChIP-seq (seedling)
- RPS15A (AT1G07770), ribosomal protein S15A: ChIP-seq (seedling)
- U1.5 (AT1G08115), ncRNA: ChIP-seq (seedling)
- AT1G08120, TP53-regulating kinase-like protein: ChIP-seq (seedling)
- AT1G08210, Eukaryotic aspartyl protease family protein: ChIP-seq (seedling)
- AT1G08220, ATPase complex subunit: ChIP-seq (seedling)
- AT1G08610, Pentatricopeptide repeat (PPR) superfamily protein: ChIP-seq (seedling)
- EDR1 (AT1G08720), Protein kinase superfamily protein: ChIP-seq (seedling)
- VAP27-2 (AT1G08820), vamp/synaptobrevin-associated protein 27-2: ChIP-seq (seedling)
- Haspin (AT1G09450), Protein kinase superfamily protein: ChIP-seq (seedling)
- AT1G09580, emp24/gp25L/p24 family/GOLD family protein: ChIP-seq (seedling)
- AT1G09590, Translation protein SH3-like family protein: ChIP-seq (seedling)
- AT1G09690, Translation protein SH3-like family protein: ChIP-seq (seedling)
- AT1G09900, Pentatricopeptide repeat (PPR-like) superfamily protein: ChIP-seq (seedling)
- GRP23 (AT1G10270), glutamine-rich protein 23: ChIP-seq (seedling)
- AT1G10320, Zinc finger C-x8-C-x5-C-x3-H type family protein: ChIP-seq (seedling)
- AT1G10330, Tetratricopeptide repeat (TPR)-like superfamily protein: ChIP-seq (seedling)
- AT1G10417, RUN/FYVE domain protein: ChIP-seq (seedling)
- PUB18 (AT1G10560), plant U-box 18: ChIP-seq (seedling)
- AT1G10580, Transducin/WD40 repeat-like superfamily protein: ChIP-seq (seedling)
- AT1G10657, uncharacterized protein: ChIP-seq (seedling)
- PHS1 (AT1G10710), poor homologous synapsis 1: ChIP-seq (seedling)
- AT1G10720, BSD domain-containing protein: ChIP-seq (seedling)
- AT1G10890, arginine/glutamate-rich 1 protein: ChIP-seq (seedling)
- AT1G11050, Protein kinase superfamily protein: ChIP-seq (seedling)
- AT1G11160, Transducin/WD40 repeat-like superfamily protein: ChIP-seq (seedling)
- SCAMP2 (AT1G11180), Secretory carrier membrane protein (SCAMP) family protein: ChIP-seq (seedling)
- AT1G11220, cotton fiber, putative (DUF761): ChIP-seq (seedling)
- AT1G11410, S-locus lectin protein kinase family protein: ChIP-seq (seedling)
- DUF2 (AT1G11420), agenet domain protein (DOMAIN OF UNKNOWN FUNCTION 724 2): ChIP-seq (seedling)
- AT1G11630, Tetratricopeptide repeat (TPR)-like superfamily protein: ChIP-seq (seedling)
- AT1G11670, MATE efflux family protein: ChIP-seq (seedling)
- AT1G11780, oxidoreductase, 2OG-Fe(II) oxygenase family protein: ChIP-seq (seedling)
- AT1G11785, uncharacterized protein: ChIP-seq (seedling)
- AT1G12000, Phosphofructokinase family protein: ChIP-seq (seedling)
- SNOR111 (AT1G12013), ncRNA: ChIP-seq (seedling)
- AT1G12180, 14.7 kDa heat shock-like protein: ChIP-seq (seedling)
- Hop1 (AT1G12270), stress-inducible protein: ChIP-seq (seedling)
- AT1G12300, Tetratricopeptide repeat (TPR)-like superfamily protein: ChIP-seq (seedling)
- AT1G12470, zinc ion binding protein: ChIP-seq (seedling)
- AT1G12490, F-box associated ubiquitination effector family protein: ChIP-seq (seedling)
- HPR3 (AT1G12550), D-isomer specific 2-hydroxyacid dehydrogenase family protein: ChIP-seq (seedling)
- AT1G13040, Pentatricopeptide repeat (PPR-like) superfamily protein: ChIP-seq (seedling)
- GLE1 (AT1G13120), nucleoporin GLE1-like protein: ChIP-seq (seedling)
- MAP1C (AT1G13270), methionine aminopeptidase 1B: ChIP-seq (seedling)
- AT1G13370, Histone superfamily protein: ChIP-seq (seedling)
- FAC19 (AT1G13800), Tetratricopeptide repeat (TPR)-like superfamily protein: ChIP-seq (seedling)
- AT1G13810, Restriction endonuclease, type II-like superfamily protein: ChIP-seq (seedling)
- DRL1 (AT1G13870), KTI12-like, chromatin associated protein: ChIP-seq (seedling)
- AT1G13990, plant/protein: ChIP-seq (seedling)
- AT1G14130, 2-oxoglutarate (2OG) and Fe(II)-dependent oxygenase superfamily protein: ChIP-seq (seedling)
- AT1G14205, Ribosomal L18p/L5e family protein: ChIP-seq (seedling)
- AT1G14300, ARM repeat superfamily protein: ChIP-seq (seedling)
- AT1G14310, Haloacid dehalogenase-like hydrolase (HAD) superfamily protein: ChIP-seq (seedling)
- AT1G14315, F-box and associated interaction domains-containing protein: ChIP-seq (seedling)
- AT1G14450, NADH dehydrogenase (ubiquinone)s: ChIP-seq (seedling)
- AT1G14590, Nucleotide-diphospho-sugar transferase family protein: ChIP-seq (seedling)
- AT1G14680, early endosome antigen: ChIP-seq (seedling)
- AT1G15320, seed dormancy control protein: ChIP-seq (seedling)
- AT1G15370, SNARE-like superfamily protein: ChIP-seq (seedling)
- PWP2 (AT1G15440), periodic tryptophan protein 2: ChIP-seq (seedling)
- GA3OX1 (AT1G15550), gibberellin 3-oxidase 1: ChIP-seq (seedling)
- CENP-C (AT1G15660), centromere protein C: ChIP-seq (seedling)
- AT1G15840, uncharacterized protein: ChIP-seq (seedling)
- GOS11 (AT1G15880), golgi snare 11: ChIP-seq (seedling)
- AT1G15930, Ribosomal protein L7Ae/L30e/S12e/Gadd45 family protein: ChIP-seq (seedling)
- Hsp70b (AT1G16030), heat shock protein 70B: ChIP-seq (seedling)
- AT1G16210, coiled-coil protein: ChIP-seq (seedling)
- CYCB3;1 (AT1G16330), cyclin b3;1: ChIP-seq (seedling)
- AT1G16350, Aldolase-type TIM barrel family protein: ChIP-seq (seedling)
- AT1G16445, S-adenosyl-L-methionine-dependent methyltransferases superfamily protein: ChIP-seq (seedling)
- ABA3 (AT1G16540), molybdenum cofactor sulfurase (LOS5) (ABA3): ChIP-seq (seedling)
- REV7 (AT1G16590), DNA-binding HORMA family protein: ChIP-seq (seedling)
- AT1G16640, AP2/B3-like transcriptional factor family protein: ChIP-seq (seedling)
- AT1G16800, P-loop containing nucleoside triphosphate hydrolases superfamily protein: ChIP-seq (seedling)
- STIPL1 (AT1G17070), GC-rich sequence DNA-binding factor-like protein with Tuftelin interacting domain-containing protein: ChIP-seq (seedling)
- AT1G17130, coiled-coil protein (DUF572): ChIP-seq (seedling)
- IQD7 (AT1G17480), IQ-domain 7: ChIP-seq (seedling)
- AT1G17490, epidermal patterning factor-like protein: ChIP-seq (seedling)
- TIM23-1 (AT1G17530), translocase of inner mitochondrial membrane 23: ChIP-seq (seedling)
- PEPC1 (AT1G17710), Pyridoxal phosphate phosphatase-related protein: ChIP-seq (seedling)
- AT1G17790, DNA-binding bromodomain-containing protein: ChIP-seq (seedling)
- EGY3 (AT1G17870), ethylene-dependent gravitropism-deficient and yellow-green-like 3: ChIP-seq (seedling)
- GER2 (AT1G17890), NAD(P)-binding Rossmann-fold superfamily protein: ChIP-seq (seedling)
- AT1G18090, 5'-3' exonuclease family protein: ChIP-seq (seedling)
- E12A11 (AT1G18100), PEBP (phosphatidylethanolamine-binding protein) family protein: ChIP-seq (seedling)
- AT1G18310, glycosyl hydrolase family 81 protein: ChIP-seq (seedling)
- AT1G18320, Mitochondrial import inner membrane translocase subunit Tim17/Tim22/Tim23 family protein: ChIP-seq (seedling)
- AT1G18340, basal transcription factor complex subunit-like protein: ChIP-seq (seedling)
- AT1G18440, Peptidyl-tRNA hydrolase family protein: ChIP-seq (seedling)
- AT1G18540, Ribosomal protein L6 family protein: ChIP-seq (seedling)
- AGL65 (AT1G18750), AGAMOUS-like 65: ChIP-seq (seedling)
- AT1G18850, uncharacterized protein: ChIP-seq (seedling)
- AT1G18940, Nodulin-like / Major Facilitator Superfamily protein: ChIP-seq (seedling)
- AT1G18980, RmlC-like cupins superfamily protein: ChIP-seq (seedling)
- ARR7 (AT1G19050), response regulator 7: ChIP-seq (seedling)
- AT1G19240, uncharacterized protein: ChIP-seq (seedling)
- NFD5 (AT1G19520), pentatricopeptide (PPR) repeat-containing protein: ChIP-seq (seedling)
- AT1G19540, NmrA-like negative transcriptional regulator family protein: ChIP-seq (seedling)
- AT1G19930, Galactose oxidase/kelch repeat superfamily protein: ChIP-seq (seedling)
- HVA22H (AT1G19950), HVA22-like protein H (ATHVA22H): ChIP-seq (seedling)
- AT1G20060, ATP binding microtubule motor family protein: ChIP-seq (seedling)
- AT1G20065, DNA-directed RNA polymerase I subunit RPA12-like protein: ChIP-seq (seedling)
- AT1G20320, Haloacid dehalogenase-like hydrolase (HAD) superfamily protein: ChIP-seq (seedling)
- AT1G20370, Pseudouridine synthase family protein: ChIP-seq (seedling)
- OPCL1 (AT1G20510), OPC-8:0 CoA ligase1: ChIP-seq (seedling)
- AT1G20515, ncRNA: ChIP-seq (seedling)
- AT1G20816, outer envelope pore-like protein: ChIP-seq (seedling)
- CDKB2;2 (AT1G20930), cyclin-dependent kinase B2;2: ChIP-seq (seedling)
- AUF2 (AT1G22220), F-box family protein: ChIP-seq (seedling)
- ZYP1a (AT1G22260), Myosin heavy chain-related protein: ChIP-seq (seedling)
- ZYP1b (AT1G22275), Myosin heavy chain-related protein: ChIP-seq (seedling)
- AT1G22410, Class-II DAHP synthetase family protein: ChIP-seq (seedling)
- A/N-InvD (AT1G22650), Plant neutral invertase family protein: ChIP-seq (seedling)
- AT1G22680, uncharacterized protein: ChIP-seq (seedling)
- GH9B6 (AT1G23210), glycosyl hydrolase 9B6: ChIP-seq (seedling)
- AT1G23280, MAK16 protein-like protein: ChIP-seq (seedling)
- RPL27AB (AT1G23290), Ribosomal protein L18e/L15 superfamily protein: ChIP-seq (seedling)
- AT1G23410, Ribosomal protein S27a / Ubiquitin family protein: ChIP-seq (seedling)
- AT1G24050, RNA-processing, Lsm domain-containing protein: ChIP-seq (seedling)
- AT1G24256, uncharacterized protein: ChIP-seq (seedling)
- AT1G24300, GYF domain-containing protein: ChIP-seq (seedling)
- AT1G24330, ARM repeat superfamily protein: ChIP-seq (seedling)
- AT1G25240, ENTH/VHS/GAT family protein: ChIP-seq (seedling)
- AT1G25375, Metallo-hydrolase/oxidoreductase superfamily protein: ChIP-seq (seedling)
- AT1G25460, NAD(P)-binding Rossmann-fold superfamily protein: ChIP-seq (seedling)
- AT1G25480, aluminum activated malate transporter family protein: ChIP-seq (seedling)
- AT1G26100, Cytochrome b561/ferric reductase transmembrane protein family: ChIP-seq (seedling)
- AT1G26160, Metal-dependent phosphohydrolase: ChIP-seq (seedling)
- AT1G26220, Acyl-CoA N-acyltransferases (NAT) superfamily protein: ChIP-seq (seedling)
- AT1G26300, BSD domain-containing protein: ChIP-seq (seedling)
- AT1G26330, DNA binding protein: ChIP-seq (seedling)
- AT1G26420, FAD-binding Berberine family protein: ChIP-seq (seedling)
- AT1G26460, Tetratricopeptide repeat (TPR)-like superfamily protein: ChIP-seq (seedling)
- GRF12 (AT1G26480), general regulatory factor 12: ChIP-seq (seedling)
- AT1G26500, Pentatricopeptide repeat (PPR) superfamily protein: ChIP-seq (seedling)
- AT1G26540, Agenet domain-containing protein: ChIP-seq (seedling)
- AT1G26640, Amino acid kinase family protein: ChIP-seq (seedling)
- AT1G26740, Ribosomal L32p protein family: ChIP-seq (seedling)
- EXPA10 (AT1G26770), expansin A10: ChIP-seq (seedling)
- CUL3 (AT1G26830), cullin 3: ChIP-seq (seedling)
- ORC6 (AT1G26840), origin recognition complex protein 6: ChIP-seq (seedling)
- AT1G26900, Pentatricopeptide repeat (PPR) superfamily protein: ChIP-seq (seedling)
- RPL10B (AT1G26910), Ribosomal protein L16p/L10e family protein: ChIP-seq (seedling)
- AT1G26940, Cyclophilin-like peptidyl-prolyl cis-trans isomerase family protein: ChIP-seq (seedling)
- AT1G27050, homeobox leucine zipper protein: ChIP-seq (seedling)
- AT1G27090, glycine-rich protein: ChIP-seq (seedling)
- AT1G27430, GYF domain-containing protein: ChIP-seq (seedling)
- ATU2AF35A (AT1G27650), U2 snRNP auxiliary factor small subunit: ChIP-seq (seedling)
- STZ (AT1G27730), salt tolerance zinc finger: ChIP-seq (seedling)
- ACA1 (AT1G27770), autoinhibited Ca2+-ATPase 1: ChIP-seq (seedling)
- AT1G27890, Polynucleotidyl transferase, ribonuclease H-like superfamily protein: ChIP-seq (seedling)
- AT1G27990, uncharacterized protein: ChIP-seq (seedling)
- AT1G28060, Pre-mRNA-splicing factor 3: ChIP-seq (seedling)
- ATJ1 (AT1G28210), DNAJ heat shock family protein: ChIP-seq (seedling)
- ERF12 (AT1G28360), ERF domain protein 12: ChIP-seq (seedling)
- HSL1 (AT1G28440), HAESA-like 1: ChIP-seq (seedling)
- AT1G28610, GDSL-like Lipase/Acylhydrolase superfamily protein: ChIP-seq (seedling)
- AT1G28760, guanosine-3',5'-bis (diphosphate) 3'-pyrophosphohydrolase, putative (DUF2215): ChIP-seq (seedling)
- AT1G29025, Calcium-binding EF-hand family protein: ChIP-seq (seedling)
- PAI3 (AT1G29410), phosphoribosylanthranilate isomerase 3: ChIP-seq (seedling)
- AT1G29420, SAUR-like auxin-responsive protein family: ChIP-seq (seedling)
- AT1G29550, Eukaryotic initiation factor 4E protein: ChIP-seq (seedling)
- AT1G29640, senescence regulator (Protein of unknown function, DUF584): ChIP-seq (seedling)
- AT1G29680, histone acetyltransferase (DUF1264): ChIP-seq (seedling)
- AT1G29820, Magnesium transporter CorA-like family protein: ChIP-seq (seedling)
- AT1G29840, alpha/beta-Hydrolases superfamily protein: ChIP-seq (seedling)
- CAB2 (AT1G29920), chlorophyll A/B-binding protein 2: ChIP-seq (seedling)
- CAB1 (AT1G29930), chlorophyll A/B binding protein 1: ChIP-seq (seedling)
- AT1G30070, SGS domain-containing protein: ChIP-seq (seedling)
- AT1G30190, cotton fiber protein: ChIP-seq (seedling)
- CCC1 (AT1G30450), cation-chloride co-transporter 1: ChIP-seq (seedling)
- AT1G30660, nucleic acid binding protein: ChIP-seq (seedling)
- AT1G30680, toprim domain-containing protein: ChIP-seq (seedling)
- AT1G30755, elongation factor G, putative (DUF668): ChIP-seq (seedling)
- AT1G30757, uncharacterized protein: ChIP-seq (seedling)
- AT1G30880, uncharacterized protein: ChIP-seq (seedling)
- AT1G30890, Integral membrane HRF1 family protein: ChIP-seq (seedling)
- OSB4 (AT1G31010), organellar single-stranded DNA binding protein 4: ChIP-seq (seedling)
- AGO3 (AT1G31290), ARGONAUTE 3: ChIP-seq (seedling)
- AT1G31730, Adaptin family protein: ChIP-seq (seedling)
- AT1G31750, proline-rich family protein: ChIP-seq (seedling)
- AT1G31760, SWIB/MDM2 domain superfamily protein: ChIP-seq (seedling)
- AFH14 (AT1G31810), Formin Homology 14: ChIP-seq (seedling)
- PUT1 (AT1G31820), Amino acid permease family protein: ChIP-seq (seedling)
- AT1G32120, serine/threonine-protein phosphatase 7 long form-like protein: ChIP-seq (seedling)
- KAN2 (AT1G32240), Homeodomain-like superfamily protein: ChIP-seq (seedling)
- HSFA1D (AT1G32330), heat shock transcription factor A1D: ChIP-seq (seedling)
- NHL8 (AT1G32340), NDR1/HIN1-like 8: ChIP-seq (seedling)
- NRT1.5 (AT1G32450), nitrate transporter 1.5: ChIP-seq (seedling)
- AT1G32530, RING/U-box superfamily protein: ChIP-seq (seedling)
- AT1G32690, DUF740 family protein: ChIP-seq (seedling)
- AT1G32710, Cytochrome c oxidase, subunit Vib family protein: ChIP-seq (seedling)
- AT1G32760, Glutaredoxin family protein: ChIP-seq (seedling)
- AT1G32780, GroES-like zinc-binding dehydrogenase family protein: ChIP-seq (seedling)
- AT1G33030, O-methyltransferase family protein: ChIP-seq (seedling)
- AT1G33055, uncharacterized protein: ChIP-seq (seedling)
- AT1G33102, uncharacterized protein: ChIP-seq (seedling)
- AT1G33360, ATP-dependent Clp protease: ChIP-seq (seedling)
- FAS4 (AT1G33390), RNA helicase family protein: ChIP-seq (seedling)
- SAR1 (AT1G33410), SUPPRESSOR OF AUXIN RESISTANCE1: ChIP-seq (seedling)
- AT1G33500, tropomyosin: ChIP-seq (seedling)
- GXMT1 (AT1G33800), glucuronoxylan 4-O-methyltransferase-like protein (DUF579): ChIP-seq (seedling)
- AT1G35180, TRAM, LAG1 and CLN8 (TLC) lipid-sensing domain containing protein: ChIP-seq (seedling)
- AT1G35350, EXS (ERD1/XPR1/SYG1) family protein: ChIP-seq (seedling)
- CINV1 (AT1G35580), cytosolic invertase 1: ChIP-seq (seedling)
- ACC2 (AT1G36180), acetyl-CoA carboxylase 2: ChIP-seq (seedling)
- AT1G36390, Co-chaperone GrpE family protein: ChIP-seq (seedling)
- AT1G36622, uncharacterized protein: ChIP-seq (seedling)
- AT1G43610, Haloacid dehalogenase-like hydrolase (HAD) superfamily protein: ChIP-seq (seedling)
- AT1G44050, Cysteine/Histidine-rich C1 domain family protein: ChIP-seq (seedling)
- AT1G44125, ncRNA: ChIP-seq (seedling)
- AT1G44780, translation initiation factor: ChIP-seq (seedling)
- AT1G44830, Integrase-type DNA-binding superfamily protein: ChIP-seq (seedling)
- MCM2 (AT1G44900), minichromosome maintenance (MCM2/3/5) family protein: ChIP-seq (seedling)
- AT1G45231, S-adenosyl-L-methionine-dependent methyltransferases superfamily protein: ChIP-seq (seedling)
- PAF2 (AT1G47250), 20S proteasome alpha subunit F2: ChIP-seq (seedling)
- 5PTASE11 (AT1G47510), inositol polyphosphate 5-phosphatase 11: ChIP-seq (seedling)
- SEC3A (AT1G47550), exocyst complex component sec3A: ChIP-seq (seedling)
- AT1G47610, Transducin/WD40 repeat-like superfamily protein: ChIP-seq (seedling)
- OSB1 (AT1G47720), Primosome PriB/single-strand DNA-binding protein: ChIP-seq (seedling)
- ATE2F2 (AT1G47870), winged-helix DNA-binding transcription factor family protein: ChIP-seq (seedling)
- KU80 (AT1G48050), Ku80 family protein: ChIP-seq (seedling)
- MIR161 (AT1G48267), ncRNA: ChIP-seq (seedling)
- CHR18 (AT1G48310), chromatin remodeling factor18: ChIP-seq (seedling)
- AT1G48315, ncRNA: ChIP-seq (seedling)
- AT1G48360, zinc ion binding/nucleic acid binding/hydrolase: ChIP-seq (seedling)
- GATB (AT1G48520), GLU-ADT subunit B: ChIP-seq (seedling)
- AT1G48550, Vacuolar protein sorting-associated protein 26: ChIP-seq (seedling)
- RACK1B_AT (AT1G48630), receptor for activated C kinase 1B: ChIP-seq (seedling)
- AT1G48740, 2-oxoglutarate (2OG) and Fe(II)-dependent oxygenase superfamily protein: ChIP-seq (seedling)
- AT1G48770, hypothetical protein (DUF1639): ChIP-seq (seedling)
- GH9C1 (AT1G48930), glycosyl hydrolase 9C1: ChIP-seq (seedling)
- AT1G49140, NADH dehydrogenase ubiquinone 1 beta subcomplex subunit 10-B-like protein (Complex I subunit NDUFS6): ChIP-seq (seedling)
- AT1G49150, uncharacterized protein: ChIP-seq (seedling)
- AT1G49220, RING/U-box superfamily protein: ChIP-seq (seedling)
- AT1G49230, RING/U-box superfamily protein: ChIP-seq (seedling)
- AT1G49330, hydroxyproline-rich glycoprotein family protein: ChIP-seq (seedling)
- emb1129 (AT1G49400), Nucleic acid-binding, OB-fold-like protein: ChIP-seq (seedling)
- TOM6 (AT1G49410), translocase of the outer mitochondrial membrane 6: ChIP-seq (seedling)
- LACS2 (AT1G49430), long-chain acyl-CoA synthetase 2: ChIP-seq (seedling)
- AT1G49580, Calcium-dependent protein kinase (CDPK) family protein: ChIP-seq (seedling)
- AT1G49610, F-box family protein: ChIP-seq (seedling)
- AT1G49870, myosin-2 heavy chain-like protein: ChIP-seq (seedling)
- AT1G50270, Pentatricopeptide repeat (PPR) superfamily protein: ChIP-seq (seedling)
- AT1G50910, uncharacterized protein: ChIP-seq (seedling)
- AT1G50950, protein disulfide-isomerase 5-like protein (DUF1692): ChIP-seq (seedling)
- TRO (AT1G51450), TRAUCO: ChIP-seq (seedling)
- AT1G51670, uncharacterized protein: ChIP-seq (seedling)
- UBP6 (AT1G51710), ubiquitin-specific protease 6: ChIP-seq (seedling)
- ABO5 (AT1G51965), ABA Overly-Sensitive 5: ChIP-seq (seedling)
- AT1G52100, Mannose-binding lectin superfamily protein: ChIP-seq (seedling)
- ATHB-15 (AT1G52150), Homeobox-leucine zipper family protein / lipid-binding START domain-containing protein: ChIP-seq (seedling)
- AT1G52270, uncharacterized protein: ChIP-seq (seedling)
- PERK15 (AT1G52290), Protein kinase superfamily protein: ChIP-seq (seedling)
- AT1G52320, kinesin-like protein: ChIP-seq (seedling)
- AT1G52530, Hus1-like protein: ChIP-seq (seedling)
- NAC019 (AT1G52890), NAC domain containing protein 19: ChIP-seq (seedling)
- AT1G52930, Ribosomal RNA processing Brix domain protein: ChIP-seq (seedling)
- AT1G53080, Legume lectin family protein: ChIP-seq (seedling)
- DRP5A (AT1G53140), Dynamin related protein 5A: ChIP-seq (seedling)
- AT1G53360, F-box/associated interaction domain protein: ChIP-seq (seedling)
- AT1G53450, epstein-barr nuclear antigen: ChIP-seq (seedling)
- AT1G53540, HSP20-like chaperones superfamily protein: ChIP-seq (seedling)
- AT1G53645, hydroxyproline-rich glycoprotein family protein: ChIP-seq (seedling)
- AT1G53660, nodulin MtN21 /EamA-like transporter family protein: ChIP-seq (seedling)
- AT1G53780, 26S proteasome regulatory complex ATPase: ChIP-seq (seedling)
- TAFII21 (AT1G54140), TATA binding protein associated factor 21kDa subunit: ChIP-seq (seedling)
- BRX-LIKE3 (AT1G54180), BREVIS RADIX-like 3: ChIP-seq (seedling)
- AT1G54200, DNA mismatch repair Msh6-like protein: ChIP-seq (seedling)
- AT1G54240, winged-helix DNA-binding transcription factor family protein: ChIP-seq (seedling)
- AT1G54355, ncRNA: ChIP-seq (seedling)
- XRN4 (AT1G54490), exoribonuclease 4: ChIP-seq (seedling)
- AT1G55040, zinc finger (Ran-binding) family protein: ChIP-seq (seedling)
- AT1G55390, Cysteine/Histidine-rich C1 domain family protein: ChIP-seq (seedling)
- EDA11 (AT1G55420), Cysteine/Histidine-rich C1 domain family protein: ChIP-seq (seedling)
- MIR158b (AT1G55591), ncRNA: ChIP-seq (seedling)
- AT1G55690, Sec14p-like phosphatidylinositol transfer family protein: ChIP-seq (seedling)
- ZIP11 (AT1G55910), zinc transporter 11 precursor: ChIP-seq (seedling)
- AT1G56040, HEAT/U-box protein: ChIP-seq (seedling)
- NOP56 (AT1G56110), NOP56-like pre RNA processing ribonucleoprotein: ChIP-seq (seedling)
- TPR5 (AT1G56440), Tetratricopeptide repeat (TPR)-like superfamily protein: ChIP-seq (seedling)
- PBG1 (AT1G56450), 20S proteasome beta subunit G1: ChIP-seq (seedling)
- WRR4 (AT1G56510), Disease resistance protein (TIR-NBS-LRR class): ChIP-seq (seedling)
- AT1G58037, Cysteine/Histidine-rich C1 domain family protein: ChIP-seq (seedling)
- XW6 (AT1G58380), Ribosomal protein S5 family protein: ChIP-seq (seedling)
- XF1 (AT1G58440), FAD/NAD(P)-binding oxidoreductase family protein: ChIP-seq (seedling)
- AT1G58590, ncRNA: ChIP-seq (seedling)
- AT1G59740, Major facilitator superfamily protein: ChIP-seq (seedling)
- MTR4 (AT1G59760), RNA helicase, ATP-dependent, SK12/DOB1 protein: ChIP-seq (seedling)
- MIR859 (AT1G60072), ncRNA: ChIP-seq (seedling)
- BGLU4 (AT1G60090), beta glucosidase 4: ChIP-seq (seedling)
- BGLU6 (AT1G60270), beta glucosidase 6: ChIP-seq (seedling)
- AT1G60420, DC1 domain-containing protein: ChIP-seq (seedling)
- AT1G60630, Leucine-rich repeat protein kinase family protein: ChIP-seq (seedling)
- AT1G60890, Phosphatidylinositol-4-phosphate 5-kinase family protein: ChIP-seq (seedling)
- CPSF73-I (AT1G61010), cleavage and polyadenylation specificity factor 73-I: ChIP-seq (seedling)
- NAC025 (AT1G61110), NAC domain containing protein 25: ChIP-seq (seedling)
- AT1G61540, Galactose oxidase/kelch repeat superfamily protein: ChIP-seq (seedling)
- MLO6 (AT1G61560), Seven transmembrane MLO family protein: ChIP-seq (seedling)
- TIM13 (AT1G61570), translocase of the inner mitochondrial membrane 13: ChIP-seq (seedling)
- AT1G61667, serine protease, putative (Protein of unknown function, DUF538): ChIP-seq (seedling)
- AT1G61750, Receptor-like protein kinase-related family protein: ChIP-seq (seedling)
- AT1G61990, Mitochondrial transcription termination factor family protein: ChIP-seq (seedling)
- AT1G62030, Cysteine/Histidine-rich C1 domain family protein: ChIP-seq (seedling)
- AT1G62150, Mitochondrial transcription termination factor family protein: ChIP-seq (seedling)
- AT1G62590, pentatricopeptide (PPR) repeat-containing protein: ChIP-seq (seedling)
- AT1G62820, Calcium-binding EF-hand family protein: ChIP-seq (seedling)
- LDL1 (AT1G62830), LSD1-like 1: ChIP-seq (seedling)
- AT1G63580, Receptor-like protein kinase-related family protein: ChIP-seq (seedling)
- AT1G63740, Disease resistance protein (TIR-NBS-LRR class) family: ChIP-seq (seedling)
- TOM7-2 (AT1G64220), translocase of outer membrane 7 kDa subunit 2: ChIP-seq (seedling)
- AT1G64500, Glutaredoxin family protein: ChIP-seq (seedling)
- AT1G64563, ncRNA: ChIP-seq (seedling)
- AT1G64583, Tetratricopeptide repeat (TPR)-like superfamily protein: ChIP-seq (seedling)
- AT1G64628: ChIP-seq (seedling)
- WNK10 (AT1G64630), with no lysine (K) kinase 10: ChIP-seq (seedling)
- AT1G64650, Major facilitator superfamily protein: ChIP-seq (seedling)
- CYP89A2 (AT1G64900), cytochrome P450, family 89, subfamily A, polypeptide 2: ChIP-seq (seedling)
- CYP89A6 (AT1G64940), cytochrome P450, family 87, subfamily A, polypeptide 6: ChIP-seq (seedling)
- 4CL3 (AT1G65060), 4-coumarate:CoA ligase 3: ChIP-seq (seedling)
- AT1G65230, transmembrane protein, putative (DUF2358): ChIP-seq (seedling)
- AGL38 (AT1G65300), AGAMOUS-like 38: ChIP-seq (seedling)
- XTH17 (AT1G65310), xyloglucan endotransglucosylase/hydrolase 17: ChIP-seq (seedling)
- PHE1 (AT1G65330), MADS-box transcription factor family protein: ChIP-seq (seedling)
- ARI8 (AT1G65430), IBR domain-containing protein: ChIP-seq (seedling)
- AT1G65486, uncharacterized protein: ChIP-seq (seedling)
- YSL7 (AT1G65730), YELLOW STRIPE like 7: ChIP-seq (seedling)
- AT1G65870, Disease resistance-responsive (dirigent-like protein) family protein: ChIP-seq (seedling)
- AT1G65950, Protein kinase superfamily protein: ChIP-seq (seedling)
- VIM4 (AT1G66040), Zinc finger (C3HC4-type RING finger) family protein: ChIP-seq (seedling)
- AT1G66110, hypothetical protein (DUF577): ChIP-seq (seedling)
- AT1G66530, Arginyl-tRNA synthetase, class Ic: ChIP-seq (seedling)
- WRKY67 (AT1G66550), WRKY DNA-binding protein 67: ChIP-seq (seedling)
- PXMT1 (AT1G66700), S-adenosyl-L-methionine-dependent methyltransferases superfamily protein: ChIP-seq (seedling)
- AT1G67120, midasin-like protein: ChIP-seq (seedling)
- AT1G67160, F-box/kelch-repeat protein, putative (DUF295): ChIP-seq (seedling)
- emb1688 (AT1G67440), Minichromosome maintenance (MCM2/3/5) family protein: ChIP-seq (seedling)
- AT1G67470, Protein kinase superfamily protein: ChIP-seq (seedling)
- AT1G67650, SRP72 RNA-binding domain-containing protein: ChIP-seq (seedling)
- AT1G67720, Leucine-rich repeat protein kinase family protein: ChIP-seq (seedling)
- AT1G67780, Zinc-finger domain of monoamine-oxidase A repressor R1 protein: ChIP-seq (seedling)
- AT1G67856, RING/U-box superfamily protein: ChIP-seq (seedling)
- AT1G68340, hypothetical protein (DUF1639): ChIP-seq (seedling)
- AT1G68500, uncharacterized protein: ChIP-seq (seedling)
- KCS6 (AT1G68530), 3-ketoacyl-CoA synthase 6: ChIP-seq (seedling)
- TKPR2 (AT1G68540), NAD(P)-binding Rossmann-fold superfamily protein: ChIP-seq (seedling)
- LINC3 (AT1G68790), little nuclei3: ChIP-seq (seedling)
- AT1G69030, BSD domain-containing protein: ChIP-seq (seedling)
- AT1G69070, nucleolar-like protein: ChIP-seq (seedling)
- AT1G69630, F-box/RNI-like superfamily protein: ChIP-seq (seedling)
- AT1G69710, Regulator of chromosome condensation (RCC1) family with FYVE zinc finger domain-containing protein: ChIP-seq (seedling)
- AT1G70150, zinc ion binding protein: ChIP-seq (seedling)
- AT1G70518, ncRNA: ChIP-seq (seedling)
- AT1G70810, Calcium-dependent lipid-binding (CaLB domain) family protein: ChIP-seq (seedling)
- DEP (AT1G70910), RING/U-box superfamily protein: ChIP-seq (seedling)
- HB18 (AT1G70920), homeobox-leucine zipper protein 18: ChIP-seq (seedling)
- GLIP6 (AT1G71120), GDSL-motif lipase/hydrolase 6: ChIP-seq (seedling)
- PFI (AT1G71440), tubulin folding cofactor E / Pfifferling (PFI): ChIP-seq (seedling)
- AT1G71460, Pentatricopeptide repeat (PPR-like) superfamily protein: ChIP-seq (seedling)
- AT1G71470, uncharacterized protein: ChIP-seq (seedling)
- AT1G71528, ncRNA: ChIP-seq (seedling)
- AT1G71530, Protein kinase superfamily protein: ChIP-seq (seedling)
- AT1G71730, uncharacterized protein: ChIP-seq (seedling)
- AT1G71740, nucleolar protein: ChIP-seq (seedling)
- AT1G71780, WD repeat protein: ChIP-seq (seedling)
- CPB (AT1G71790), Subunits of heterodimeric actin filament capping protein Capz superfamily: ChIP-seq (seedling)
- SUC5 (AT1G71890), Major facilitator superfamily protein: ChIP-seq (seedling)
- AT1G72100, late embryogenesis abundant domain-containing protein / LEA domain-containing protein: ChIP-seq (seedling)
- AT1G72120, Major facilitator superfamily protein: ChIP-seq (seedling)
- AT1G72250, Di-glucose binding protein with Kinesin motor domain-containing protein: ChIP-seq (seedling)
- P40 (AT1G72370), 40s ribosomal protein SA: ChIP-seq (seedling)
- AT1G72390, nuclear receptor coactivator: ChIP-seq (seedling)
- AT1G72570, Integrase-type DNA-binding superfamily protein: ChIP-seq (seedling)
- AT1G72600, hydroxyproline-rich glycoprotein family protein: ChIP-seq (seedling)
- iqd8 (AT1G72670), IQ-domain 8: ChIP-seq (seedling)
- AT1G72690, neurofilament heavy protein: ChIP-seq (seedling)
- AT1G72855, ncRNA: ChIP-seq (seedling)
- BGAL17 (AT1G72990), beta-galactosidase 17: ChIP-seq (seedling)
- PS2 (AT1G73010), inorganic pyrophosphatase 1: ChIP-seq (seedling)
- AT1G73570, HCP-like superfamily protein: ChIP-seq (seedling)
- AT1G73710, Pentatricopeptide repeat (PPR) superfamily protein: ChIP-seq (seedling)
- SMU1 (AT1G73720), transducin family protein / WD-40 repeat family protein: ChIP-seq (seedling)
- BEE3 (AT1G73830), BR enhanced expression 3: ChIP-seq (seedling)
- AT1G73860, P-loop containing nucleoside triphosphate hydrolases superfamily protein: ChIP-seq (seedling)
- TAF2 (AT1G73960), TBP-associated factor 2: ChIP-seq (seedling)
- ENO1 (AT1G74030), enolase 1: ChIP-seq (seedling)
- IMS1 (AT1G74040), 2-isopropylmalate synthase 1: ChIP-seq (seedling)
- AT1G74130, Rhomboid-related intramembrane serine protease family protein: ChIP-seq (seedling)
- TRM4 (AT1G74160), LONGIFOLIA protein: ChIP-seq (seedling)
- AT1G74440, ER membrane protein, putative (DUF962): ChIP-seq (seedling)
- AT1G75420, UDP-Glycosyltransferase superfamily protein: ChIP-seq (seedling)
- AT1G75550, glycine-rich protein: ChIP-seq (seedling)
- AT1G75600, Histone superfamily protein: ChIP-seq (seedling)
- AT1G76065, LYR family of Fe/S cluster biogenesis protein: ChIP-seq (seedling)
- AT1G76280, Tetratricopeptide repeat (TPR)-like superfamily protein: ChIP-seq (seedling)
- AT1G76720, eukaryotic translation initiation factor 2 (eIF-2) family protein: ChIP-seq (seedling)
- AT1G77030, putative DEAD-box ATP-dependent RNA helicase 29: ChIP-seq (seedling)
- ADH1 (AT1G77120), alcohol dehydrogenase 1: ChIP-seq (seedling)
- VPS45 (AT1G77140), vacuolar protein sorting 45: ChIP-seq (seedling)
- AT1G77200, Integrase-type DNA-binding superfamily protein: ChIP-seq (seedling)
- AT1G77230, Tetratricopeptide repeat (TPR)-like superfamily protein: ChIP-seq (seedling)
- APPR6 (AT1G77360), Tetratricopeptide repeat (TPR)-like superfamily protein: ChIP-seq (seedling)
- AT1G77655, uncharacterized protein: ChIP-seq (seedling)
- AT1G77730, Pleckstrin homology (PH) domain superfamily protein: ChIP-seq (seedling)
- PIP5K2 (AT1G77740), phosphatidylinositol-4-phosphate 5-kinase 2: ChIP-seq (seedling)
- AT1G77880, Galactose oxidase/kelch repeat superfamily protein: ChIP-seq (seedling)
- TPS1 (AT1G78580), trehalose-6-phosphate synthase: ChIP-seq (seedling)
- emb1473 (AT1G78630), Ribosomal protein L13 family protein: ChIP-seq (seedling)
- At1g78690p (AT1G78690), Phospholipid/glycerol acyltransferase family protein: ChIP-seq (seedling)
